GABRA3+GABRB3+GABRE
Organism: Homo sapiens
Identifier: complex of P28472_P34903_P78334

Regulation collected from pathway and interaction resources:
GAD1+SLC32A1 complex acts on GABRA3+GABRB3+GABRE [CellChatDB, CellPhoneDB; PMID 23038269, 34417930]
GAD1+SLC6A1 complex acts on GABRA3+GABRB3+GABRE [CellChatDB, CellPhoneDB; PMID 23038269, 34417930]
GAD1+SLC6A11 complex acts on GABRA3+GABRB3+GABRE [CellChatDB, CellPhoneDB; PMID 23038269, 34417930]
GAD1+SLC6A12 complex acts on GABRA3+GABRB3+GABRE [CellChatDB, CellPhoneDB; PMID 23038269, 34417930]
GAD1+SLC6A13 complex acts on GABRA3+GABRB3+GABRE [CellChatDB, CellPhoneDB; PMID 23038269, 34417930]
GAD1+SLC6A6 complex acts on GABRA3+GABRB3+GABRE [CellChatDB, CellPhoneDB; PMID 23038269, 34417930]
GAD1+SLC6A8 complex acts on GABRA3+GABRB3+GABRE [CellChatDB, CellPhoneDB; PMID 23038269, 34417930]
GAD2+SLC32A1 complex acts on GABRA3+GABRB3+GABRE [CellChatDB, CellPhoneDB; PMID 23038269, 34417930]
GAD2+SLC6A1 complex acts on GABRA3+GABRB3+GABRE [CellChatDB, CellPhoneDB; PMID 23038269, 34417930]
GAD2+SLC6A11 complex acts on GABRA3+GABRB3+GABRE [CellChatDB, CellPhoneDB; PMID 23038269, 34417930]
GAD2+SLC6A12 complex acts on GABRA3+GABRB3+GABRE [CellChatDB, CellPhoneDB; PMID 23038269, 34417930]
GAD2+SLC6A13 complex acts on GABRA3+GABRB3+GABRE [CellChatDB, CellPhoneDB; PMID 23038269, 34417930]
GAD2+SLC6A6 complex acts on GABRA3+GABRB3+GABRE [CellChatDB, CellPhoneDB; PMID 23038269, 34417930]
GAD2+SLC6A8 complex acts on GABRA3+GABRB3+GABRE [CellChatDB, CellPhoneDB; PMID 23038269, 34417930]

Intercellular roles and location: cell surface, ion channel, plasma membrane, receptor, transmembrane, transporter